A drug

## Properties
* Formula: C6428H10072N1732O2042S42
* Exact mass: 145544.5805
* Mol weight: 145633.94
* Type: Monoclonal antibody

## Efficacy
* Anti-inflammatory, Integrin receptor antagonist, Anti-alpha4/beta7 integrin antibody

## Diseases
* Ulcerative colitis
* Crohn's disease

## Targets
* ITGA4/ITGB7

## Pathways of the targets
* ECM-receptor interaction (hsa04512)
* Cell adhesion molecule (CAM) interaction (hsa04514)

## Interactions
* Drug interaction

This drug is Vedolizumab (USAN).
KEGG drug D08083
Also called: Vedolizumab (genetical recombination) (JAN); Entyvio (TN)

## Classification
* Anatomical Therapeutic Chemical (ATC) classification > L ANTINEOPLASTIC AND IMMUNOMODULATING AGENTS > L04 IMMUNOSUPPRESSANTS > L04A IMMUNOSUPPRESSANTS > L04AG Monoclonal antibodies > L04AG05 Vedolizumab
* USP drug classification > Immunological Agents > Immunological Agents, Other > Selective Adhesion-Molecule Inhibitor > Vedolizumab
* Therapeutic category of drugs in Japan > 2  Agents affecting individual organs > 23  Digestive organ agents > 239  Miscellaneous > 2399  Others
* Target-based classification of drugs > Cell surface molecules and ligands > Cell adhesion molecules: other families > Integrins > ITGA4/ITGB7
* New drug approvals in the USA [br08319.html] > New molecular entities and new therapeutic biological products
* New drug approvals in Europe [br08329.html] > European public assessment reports (EPAR) authorised medicine
* New drug approvals in Japan [br08318.html] > Drugs with new active ingredients
* New drug approvals in the USA, Europe and Japan [br08328.html] > Approval dates by FDA, EMA and PMDA

## Comment
* Treatment of ulcerative colitis and Crohn's disease
* Therapeutic category: 2399
* ATC code: L04AG05
* Product: D08083<JP/US>

## Cross-references
* CAS: 943609-66-3
* PubChem: 96024773
